Ortholog: single-stranded DNA-binding protein WHY2
KEGG ortholog K26561
Symbol: WHY2

Functional classification
  KEGG Orthology (KO) > Brite Hierarchies > Protein families: genetic information processing > DNA repair and recombination proteins
  DNA repair and recombination proteins > Eukaryotic type > DSBR (double strand breaks repair) > HR (homologous recombination) > Other HR factors

Genes in model organisms
  Arabidopsis thaliana (thale cress): ATWHY2
  Oryza sativa japonica (Japanese rice): 4328365

Cross-references
  GO: 0003697

References
  Marechal A et al. Overexpression of mtDNA-associated AtWhy2 compromises mitochondrial function. BMC Plant Biol 8:42 (2008) doi:10.1186/1471-2229-8-42
